RHEA:34999: ADP(in) + ATP(out) = ADP(out) + ATP(in)

Left side:
- ADP [ADP(3−)] (inside): CHEBI:456216; formula C10H12N5O10P2, charge -3; SMILES Nc1ncnc2c1ncn2[C@@H]1O[C@H](COP(=O)([O-])OP(=O)([O-])[O-])[C@@H](O)[C@H]1O
- ATP [ATP(4−)] (outside): CHEBI:30616; formula C10H12N5O13P3, charge -4; SMILES Nc1ncnc2c1ncn2[C@@H]1O[C@H](COP(=O)([O-])OP(=O)([O-])OP(=O)([O-])[O-])[C@@H](O)[C@H]1O
Right side:
- ADP [ADP(3−)] (outside): CHEBI:456216; formula C10H12N5O10P2, charge -3; SMILES Nc1ncnc2c1ncn2[C@@H]1O[C@H](COP(=O)([O-])OP(=O)([O-])[O-])[C@@H](O)[C@H]1O
- ATP [ATP(4−)] (inside): CHEBI:30616; formula C10H12N5O13P3, charge -4; SMILES Nc1ncnc2c1ncn2[C@@H]1O[C@H](COP(=O)([O-])OP(=O)([O-])OP(=O)([O-])[O-])[C@@H](O)[C@H]1O
Reaction SMILES (left to right): NC1=NC=NC2=C1N=CN2[C@@H]1O[C@H](COP(=O)([O-])OP(=O)([O-])[O-])[C@@H](O)[C@H]1O.NC1=NC=NC2=C1N=CN2[C@@H]1O[C@H](COP(=O)([O-])OP(=O)([O-])OP(=O)([O-])[O-])[C@@H](O)[C@H]1O>>NC1=NC=NC2=C1N=CN2[C@@H]1O[C@H](COP(=O)([O-])OP(=O)([O-])[O-])[C@@H](O)[C@H]1O.NC1=NC=NC2=C1N=CN2[C@@H]1O[C@H](COP(=O)([O-])OP(=O)([O-])OP(=O)([O-])[O-])[C@@H](O)[C@H]1O
Status: approved, transport across a membrane, chemically balanced.
Gene Ontology function: GO:0005471 ATP:ADP antiporter activity
Cross-references: Reactome R-HSA-163215.3; Reactome R-HSA-5672027.6

Enzymes curated in Swiss-Prot (62 proteins, 32 organisms):
- Arabidopsis thaliana (Mouse-ear cress): AAC3, ADP/ATP translocase 3, mitochondrial (O49447; physiological direction left-to-right; by similarity); AAC1, ADP/ATP translocase 1, mitochondrial (P31167; physiological direction left-to-right; by similarity); AAC2, ADP/ATP translocase 2, mitochondrial (P40941; physiological direction left-to-right; by similarity); ER-ANT1, ADP/ATP translocase ER-ANT1 (Q8LB08; physiological direction left-to-right; experimental; PMID:18296626); At5g56450, ADP/ATP translocase At5g56450 (Q9FM86; physiological direction left-to-right; by similarity)
- Cryptosporidium parvum (strain Iowa II): cgd8_1210, ADP/ATP translocase (Q5CW91; physiological direction left-to-right; experimental; PMID:33255957)
- Homo sapiens (Human): SLC25A5, ADP/ATP translocase 2 (P05141; by similarity); SLC25A4, ADP/ATP translocase 1 (P12235; experimental; PMID:21586654, PMID:23173940); SLC25A6, ADP/ATP translocase 3 (P12236; by similarity); SLC35B1, Solute carrier family 35 member B1 (P78383; physiological direction right-to-left; experimental; PMID:30154480, PMID:35041824, PMID:40399679); SLC25A42, Mitochondrial coenzyme A transporter SLC25A42 (Q86VD7; experimental; PMID:19429682); SLC25A31, ADP/ATP translocase 4 (Q9H0C2; physiological direction left-to-right and right-to-left; experimental; PMID:15670820)
- Mus musculus (Mouse): Slc25a4, ADP/ATP translocase 1 (P48962; experimental; PMID:31341297); Slc25a5, ADP/ATP translocase 2 (P51881; experimental; PMID:31341297); Slc35b1, Solute carrier family 35 member B1 (P97858; physiological direction right-to-left; by similarity); Slc25a31, ADP/ATP translocase 4 (Q3V132; physiological direction left-to-right and right-to-left; by similarity); Slc25a42, Mitochondrial coenzyme A transporter SLC25A42 (Q8R0Y8; by similarity)
- Saccharomyces cerevisiae (strain ATCC 204508 / S288c) (Baker's yeast): AAC1, ADP/ATP translocase 1 (P04710; physiological direction left-to-right; experimental; PMID:2167309); AAC3, ADP/ATP translocase 3 (P18238; physiological direction left-to-right; curator inference; PMID:2165073); PET9, ADP/ATP translocase 2 (P18239; physiological direction left-to-right; experimental; PMID:17056710, PMID:17566106, PMID:17572439, PMID:24474793, PMID:33255957)
- Thermothelomyces thermophilus (strain ATCC 42464 / BCRC 31852 / DSM 1799) (Sporotrichum thermophile): MYCTH_2316753, ADP/ATP translocase (G2QNH0; physiological direction left-to-right; experimental; PMID:30611538, PMID:39485853)
- Toxoplasma gondii: TGRH88_003770, Endoplasmic reticulum ADP/ATP translocase (A0A7J6KCX5; experimental; PMID:35788770); ADP/ATP translocase, mitochondrial (Q9BJ36; by similarity)
- Anopheles gambiae (African malaria mosquito): AGAP006782, ADP/ATP translocase 1 (Q27238; physiological direction left-to-right; by similarity); AGAP002358, ADP/ATP translocase 2 (Q7PQV7; physiological direction left-to-right; by similarity)
- Bos taurus (Bovine): SLC25A4, ADP/ATP translocase 1 (P02722; by similarity); SLC25A6, ADP/ATP translocase 3 (P32007; by similarity); SLC25A31, ADP/ATP translocase 4 (Q2YDD9; physiological direction left-to-right and right-to-left; by similarity); SLC35B1, Solute carrier family 35 member B1 (Q8MII5; physiological direction right-to-left; by similarity); SLC25A5, ADP/ATP translocase 2 (Q8SQH5; by similarity)
- Chlamydomonas reinhardtii (Chlamydomonas smithii): ABT, ADP/ATP translocase (P27080; physiological direction left-to-right; by similarity)
- Danio rerio (Zebrafish) (Brachydanio rerio): slc25a42, Mitochondrial coenzyme A transporter SLC25A42 (Q0P483; by similarity); slc35b1, Solute carrier family 35 member B1 (Q66HX0; by similarity)
- Dictyostelium discoideum (Social amoeba): ancA, ADP/ATP translocase (O97470; physiological direction left-to-right; by similarity)
- Drosophila melanogaster (Fruit fly): sesB, ADP/ATP translocase (Q26365; physiological direction left-to-right; by similarity)
- Gallus gallus (Chicken): SLC35B1, Solute carrier family 35 member B1 (Q8AWB6; by similarity)
- Gossypium hirsutum (Upland cotton) (Gossypium mexicanum): ANT1, ADP/ATP translocase 1, mitochondrial (O22342; physiological direction left-to-right; by similarity)
- Kluyveromyces lactis (strain ATCC 8585 / CBS 2359 / DSM 70799 / NBRC 1267 / NRRL Y-1140 / WM37) (Yeast) (Candida sphaerica): AAC, ADP/ATP translocase (P49382; physiological direction left-to-right; by similarity)
- Macaca fascicularis (Crab-eating macaque) (Cynomolgus monkey): SLC25A31, ADP/ATP translocase 4 (Q4R8M0; physiological direction left-to-right and right-to-left; by similarity)
- Neurospora crassa (strain ATCC 24698 / 74-OR23-1A / CBS 708.71 / DSM 1257 / FGSC 987): aac, ADP/ATP translocase (P02723; physiological direction left-to-right; by similarity)
- Oryctolagus cuniculus (Rabbit): SLC25A4, ADP/ATP translocase 1 (O46373; by similarity)
- Oryza sativa subsp. japonica (Rice): Os02g0718900, ADP/ATP translocase, mitochondrial (P31691; physiological direction left-to-right; by similarity)
- Parachlorella kessleri (Green alga) (Chlorella kessleri): ADP/ATP translocase (P31692; physiological direction left-to-right; by similarity)
- Pongo abelii (Sumatran orangutan) (Pongo pygmaeus abelii): SLC25A5, ADP/ATP translocase 2 (Q5R5A1; by similarity)
- Rattus norvegicus (Rat): Slc25a42, Mitochondrial coenzyme A transporter SLC25A42 (P0C546; by similarity); Slc25a4, ADP/ATP translocase 1 (Q05962; by similarity); Slc25a5, ADP/ATP translocase 2 (Q09073; by similarity); Slc35b1, Solute carrier family 35 member B1 (Q6V7K3; physiological direction right-to-left; by similarity)
- Schizosaccharomyces pombe (strain 972 / ATCC 24843) (Fission yeast): anc1, ADP/ATP translocase (Q09188; physiological direction left-to-right; curator inference; PMID:8675018)
- Solanum tuberosum (Potato): ANT, ADP/ATP translocase, mitochondrial (P25083; physiological direction left-to-right; by similarity); ANT1, ADP/ATP translocase, mitochondrial (P27081; physiological direction left-to-right; by similarity)
- Sus scrofa (Pig): SLC25A6, ADP/ATP translocase 3 (Q6QRN9; by similarity)
- Tachyglossus aculeatus aculeatus (Southeast Australian short-beaked echidna): SLC25A5, ADP/ATP translocase 2 (Q000K2; by similarity)
- Triticum aestivum (Wheat): ANT-G1, ADP/ATP translocase 1, mitochondrial (Q41629; physiological direction left-to-right; by similarity); ANT-G2, ADP/ATP translocase 2 (Q41630; physiological direction left-to-right; by similarity)
- Verticillium dahliae (strain VdLs.17 / ATCC MYA-4575 / FGSC 10137) (Verticillium wilt): AAC, ADP/ATP translocase (G2XBK3; physiological direction left-to-right; by similarity)
- Xenopus laevis (African clawed frog): slc25a42, Mitochondrial coenzyme A transporter SLC25A42 (Q5PQ27; by similarity); slc35b1, Solute carrier family 35 member B1 (Q6GQ70; by similarity)
- Xenopus tropicalis (Western clawed frog) (Silurana tropicalis): slc25a42, Mitochondrial coenzyme A transporter SLC25A42 (Q05AQ3; by similarity); slc35b1, Solute carrier family 35 member B1 (Q8AXS6; by similarity)
- Zea mays (Maize): ANT1, ADP/ATP translocase 1, mitochondrial (P04709; physiological direction left-to-right; by similarity); ANT2, ADP/ATP translocase 2, mitochondrial (P12857; physiological direction left-to-right; by similarity)

Literature: PMID:31341297, PMID:30611538, PMID:24474793, PMID:19429682, PMID:2167309, PMID:15670820, PMID:35041824, PMID:30154480
